Complex: Scribble cell polarity complex, DLG2-LLGL2-SCRIB variant
Organism: Homo sapiens
Complex Portal accession: CPX-6184
Also called: Scribble/Lgl/Dlg polarity protein complex

Evolutionarily conserved complex that acts as a key regulator of cell polarity and cell shape. It plays a major role in establishment, regulation, and maintenance of apicobasal polarity in epithelial cells. It localizes to the basolateral membrane in epithelial cells and is required for proper localization of the other PDZ protein complexes involved in apicobasal polarity: CRUMBS (CPX-6166, CPX-6167 and CPX-6180) and PAR.

Properties: In humans they exist five DLG (DLG1-5) and two LGL (LLGL1-2) genes.

Gene Ontology: establishment or maintenance of epithelial cell apical/basal polarity (GO:0045197); adherens junction (GO:0005912)

Components:
1. SCRIB (Protein scribble homolog, UniProt Q14160)
2. DLG2 (MAGUK scaffold protein DLG2, UniProt Q15700)
3. LLGL2 (LLGL scribble cell polarity complex component 2, UniProt Q6P1M3)

Evidence: biological system reconstruction evidence based on inference from background scientific knowledge used in manual assertion (ECO:0005547)
References: PMID 32411799, PMID 23397623